arabinan degradation locus of Bifidobacterium longum subsp. suis DSM 20211 (PUL0735)

Experimentally studied polysaccharide utilization locus (dbCAN-PUL).
Substrate: arabinan
Direction: degradation
Organism: Bifidobacterium longum subsp. suis DSM 20211
Genome: NZ_JDUC01000011.1, 49606-76521
Loci: OU05_RS07025-OU05_RS07105
Evidence: enzyme activity assay, clone and expression, reducing-sugar assay, thin-layer chromatography, SDS-PAGE 
PMID: 38542148
CAZyme families: GH127,GH27,GH43_26,GH43_27,GH43_4,GH51_2

Genes in order:

OU05_RS07025, 1-2229 (+): CAZyme, GH127
OU05_RS07030, 2257-3222 (+): transcription factor, HTH_AraC,HTH_AraC,DBD-SUPERFAMILY + 0036286,DBD-SUPERFAMILY + 0035607
OU05_RS07035, 3394-4551 (-): transcription factor, LacI,DBD-SUPERFAMILY + 0036955
OU05_RS07040, 4970-6334 (+): CAZyme, GH27
OU05_RS07045, 7086-8996 (+): transporter, TC 3.A.1.106.3
OU05_RS07050, 9007-10815 (+): transporter, TC 3.A.1.106.3
OU05_RS07055, 11078-13543 (+): CAZyme, GH51_2
OU05_RS07060, 13527-13739 (+): hypothetical protein
OU05_RS07065, 13893-15638 (-): CAZyme, GH43_4
OU05_RS07070, 15795-17390 (-): CAZyme, GH43_4
OU05_RS07075, 17506-19638 (+): CAZyme, GH43_27
OU05_RS07080, 19754-20812 (+): transcription factor, LacI,DBD-SUPERFAMILY + 0036955
OU05_RS07085, 20924-21868 (-): alpha/beta hydrolase
OU05_RS07090, 22133-23167 (+): CAZyme, GH43_26
OU05_RS07095, 23585-24901 (+): signal transduction protein, SBP_bac_1
OU05_RS07100, 25040-25993 (+): transporter, TC 3.A.1.1.36
OU05_RS07105, 25990-26916 (+): transporter, TC 3.A.1.1.36